platycodin D
Rattus norvegicus, Comparative Toxicogenomics Database, MeSH C108953

Platycodin D results in decreased expression of protein:
- Ccn2, Fgf2, Mmp2, Mmp9, Nfatc3, Nppb, Plau, Tgfb1 (PMID 29595072)

Platycodin D results in decreased expression of protein modified form:
- Gata4, Map2k5 (PMID 29595072)

Platycodin D results in decreased activity of protein:
- Mpo (PMID 29770154)

Platycodin D results in decreased expression of mRNA:
- Traf6 (PMID 28852734)

Interactions in context:
- platycodin D inhibits the reaction [TNFSF11 protein results in increased phosphorylation of and results in increased activity of AKT1 protein] (PMID 27739107)
- platycodin D inhibits the reaction [Ethanol results in increased expression of CD14 protein] (PMID 28852734)
- platycodin D inhibits the reaction [Lipopolysaccharides results in increased expression of IL1B protein] (PMID 29375565)
- platycodin D inhibits the reaction [Ethanol results in increased expression of IL6 protein] (PMID 28852734)
- platycodin D inhibits the reaction [Lipopolysaccharides results in increased expression of IL6 protein] (PMID 29375565)
- platycodin D inhibits the reaction [Ethanol results in increased expression of LY96 mRNA] (PMID 28852734)
- platycodin D inhibits the reaction [TNFSF11 protein results in increased phosphorylation of and results in increased activity of MAPK1 protein] (PMID 27739107)
- platycodin D inhibits the reaction [TNFSF11 protein results in increased phosphorylation of and results in increased activity of MAPK3 protein] (PMID 27739107)
- platycodin D inhibits the reaction [Ethanol results in increased expression of MYD88 mRNA] (PMID 28852734)
- platycodin D inhibits the reaction [TNFSF11 protein results in increased expression of and results in increased activity of NFATC1 protein] (PMID 27739107)
- platycodin D inhibits the reaction [Tetradecanoylphorbol Acetate results in increased expression of PTGS2 protein] (PMID 11458457)
- platycodin D inhibits the reaction [Ethanol results in increased expression of RELA protein modified form] (PMID 28852734)
- platycodin D inhibits the reaction [Lipopolysaccharides results in increased phosphorylation of RELA protein] (PMID 29375565)
- platycodin D inhibits the reaction [Ethanol results in increased expression of TLR4 mRNA] (PMID 28852734)
- platycodin D inhibits the reaction [Lipopolysaccharides affects the localization of TLR4 protein] (PMID 29375565)
- platycodin D inhibits the reaction [Ethanol results in increased expression of TNF protein] (PMID 28852734)
- platycodin D inhibits the reaction [Lipopolysaccharides results in increased expression of TNF protein] (PMID 29375565)
- platycodin D inhibits the reaction [Ethanol results in increased expression of TRAF6 mRNA] (PMID 28852734)

Effects on cell and tissue processes:
- platycodin D results in increased antioxidant activity, in Esophageal Mucosa (PMID 29770154)
- platycodin D results in increased antioxidant activity, in Gastric Mucosa (PMID 29770154)
- platycodin D results in decreased gastric acid secretion, in Stomach (PMID 29770154)
- platycodin D results in decreased histamine secretion, in Plasma (PMID 29770154)
- platycodin D results in decreased membrane raft assembly, in Microglia (PMID 29375565)
- platycodin D inhibits the reaction [Atropine results in increased negative regulation of pancreatic juice secretion], in Pancreas (PMID 9342945)
- platycodin D results in decreased peroxidase activity, in Esophageal Mucosa (PMID 29770154)
- NR1H3 affects the reaction [platycodin D inhibits the reaction [Lipopolysaccharides results in increased positive regulation of cytokine production involved in inflammatory response]], in Microglia (PMID 29375565)
- platycodin D inhibits the reaction [Ethanol results in increased positive regulation of cytokine production involved in inflammatory response], in Liver (PMID 28852734)
- platycodin D inhibits the reaction [Lipopolysaccharides results in increased positive regulation of cytokine production involved in inflammatory response], in Microglia (PMID 29375565)
- platycodin D results in increased positive regulation of pancreatic juice secretion, in Pancreas (PMID 9342945)
- platycodin D inhibits the reaction [[Tetradecanoylphorbol Acetate results in increased positive regulation of prostaglandin biosynthetic process] which results in increased abundance of Dinoprostone], in Peritoneum, Macrophages (PMID 11458457)
- platycodin D inhibits the reaction [[Lipopolysaccharides results in increased positive regulation of reactive oxygen species biosynthetic process] which results in increased abundance of Reactive Oxygen Species], in Microglia (PMID 29375565)
- platycodin D inhibits the reaction [[Lipopolysaccharides results in increased protein transport into membrane raft] which affects the localization of TLR4 protein], in Microglia (PMID 29375565)
- platycodin D affects triglyceride homeostasis, in Blood (PMID 12163669)
